Complex: BAX-HSP90-IRF3-TOMM70 complex
Species: Homo sapiens
Database: CORUM
Description: It is demonstrated that IRF3 associates with Bax upon virus infection. Tom70 recruits this protein complex to the mitochondrial outer membrane through Hsp90, which thus induces the release of cytochrome c into the cytosol, initiating virus-induced apoptosis. The recent study characterized Tom70 as an important adaptor linking MAVS to TBK1/IRF3 activation, thus establishing a novel function of Tom70 in innate immunity. Since the authors did not specify HSP90, we used HSP90AA1.
Functions: mitochondrial outer membrane; apoptotic process; viral process; antiviral innate immune response
Cell line: HEK293T cells
Purification: coimmunoprecipitation; western blot
Reference: PMID 25609812

Subunits (4):
- BAX (BCL2 associated X, apoptosis regulator): Apoptosis regulator BAX
- HSP90AA1 (heat shock protein 90 alpha family class A member 1): Heat shock protein HSP 90-alpha
- IRF3 (interferon regulatory factor 3): Interferon regulatory factor 3
- TOMM70 (translocase of outer mitochondrial membrane 70): Mitochondrial import receptor subunit TOM70
